Causal activity model. Organism: Homo sapiens.

1. activity of PFAS [PMID 27590927]
   is causally upstream of or within GMP biosynthetic process [PMID 27590927]
2. activity of PFAS [PMID 27590927]
   is causally upstream of or within 'de novo' IMP biosynthetic process [PMID 27590927]
3. activity of PFAS [PMID 27590927]
   is causally upstream of or within 'de novo' AMP biosynthetic process [PMID 27590927]
4. activity of PFAS [PMID 27590927]
   is causally upstream of or within 'de novo' XMP biosynthetic process [PMID 27590927]
5. phosphoribosylformylglycinamidine synthase activity, enabled by PFAS [PMID 27590927]

Gene products: PFAS

Model: PFAS (HGNC:8863)